RHEA:17909: lactate aldolase

Enzyme classification: EC 4.1.2.36, lactate aldolase
Equation: (S)-lactate = acetaldehyde + formate
Left side:
- (S)-lactate: CHEBI:16651; formula C3H5O3, charge -1; SMILES C[C@H](O)C(=O)[O-]
Right side:
- acetaldehyde: CHEBI:15343; formula C2H4O, charge 0; SMILES CC=O
- formate: CHEBI:15740; formula CHO2, charge -1; SMILES O=C[O-]
Reaction SMILES (left to right): C[C@H](O)C(=O)[O-]>>[H]C(C)=O.[H]C(=O)[O-]
Status: approved, chemically balanced.
Gene Ontology function: GO:0050041 lactate aldolase activity
Cross-references: MetaCyc LACTATE-ALDOLASE-RXN; KEGG R00753

Literature: PMID:3629727
